OptFlux repository model iIN800: Glyoxalate and dicarboxylate metabolism
Organism: Saccharomyces cerevisiae S288C
3 reactions and 3 genes.

1. Hydroxyacylglutathione hydrolase, mitochondrial, EC 3.1.2.6
   (R)-S-lactoylglutathione_C13H21N3O8S => (R)-lactate_C3H6O3 + glutathione_C10H17N3O6S  (mitochondria)
   Genes: GLO4 [YOR040W]

2. Lactoylglutathione lyase, EC 4.4.1.5
   glutathione_C10H17N3O6S + methylglyoxal_C3H4O2 <=> (R)-S-lactoylglutathione_C13H21N3O8S  (cytosol)
   Genes: GLO1 [YML004C]

3. Hydroxyacylglutathione hydrolase, cytoplasmic isozyme, EC 3.1.2.6
   (R)-S-lactoylglutathione_C13H21N3O8S => (R)-lactate_C3H6O3 + glutathione_C10H17N3O6S  (cytosol)
   Genes: GLO2 [YDR272W]